geranylgeranyl-bacteriochlorophyllide a (cpd41728) in ModelSEED biochemistry

formula C55H68MgN4O6, charge 0; SMILES CC[C@H]1C2=[N+]3C(=Cc4c(C(C)=O)c(C)c5[n]4[Mg-2]34[n]3c(c(C)c6c3=C(C3=[N+]4C(=C5)[C@@H](C)[C@@H]3CCC(=O)OC/C=C(\C)CC/C=C(\C)CC/C=C(\C)CCC=C(C)C)C(C(=O)OC)C6=O)=C2)[C@@H]1C; InChIKey RBYSFKAHMGUVMI-XTXIWMNVSA-O

Synonyms: [methyl (3S,4S,13R,14R)-9-acetyl-14-ethyl-4,8,13,18-tetramethyl-20-oxo-3-(3-oxo-3-{[(2E,6E,10E)-3,7,11,15-tetramethylhexadeca-2,6,10,14-tetraen-1-yl]oxy}propyl)-13,14-dihydrophorbine-21-carboxylatato(3-)-kappa(4)N(23),N(24),N(25),N(26)]magnesate(1-)

ChEBI 90849

Formed in:
- 3 NADP + Bacterio-chlorophyll a <=> 3 NADPH + 3 H+ + geranylgeranyl-bacteriochlorophyllide a (rxn51376)
- H+ + Geranylgeranyl diphosphate + bacteriochlorophyllide a <=> PPi + geranylgeranyl-bacteriochlorophyllide a (rxn52770)